ALOX15B (Homo sapiens): relations recorded in Comparative Toxicogenomics Database

ALOX15B is affected by 17beta-estradiol [PMID 20660070]; 2,3,7,8-tetrachlorodibenzodioxine [PMID 21998131, 23152189]; 4,4'-sulfonyldiphenol [PMID 31601247]; Lactic Acid [PMID 30851411]; Resveratrol [PMID 23557933]; benzo[a]pyrene [PMID 20064835, 27901495]; benzo[a]pyrene diol epoxide I [PMID 17944540]; calcitriol [PMID 21592394]; carmustine [PMID 15980968]; entinostat [PMID 27188386]; fulvestrant [PMID 31601247]; isotretinoin [PMID 20436886]; nickel atom [PMID 24768652]; progesterone [PMID 20660070, 21540246]; rofecoxib [PMID 17070997]; sodium arsenite [PMID 25879800]; sodium fluoride [PMID 22426295]; testosterone [PMID 21592394]; triclosan [PMID 30510588].